Organism: Streptomyces scabiei 87.22
Source: RegPrecise 3
Regulator type: RNA regulatory element
Size: 4 genes in 1 operons
Method: comparative genomics reconstruction; positions are relative to the first gene's start codon

Regulated operons:
Operon ribE-pnuX-ribAB-ribH
  Element: AGCGCACTCCGGGGT... at -285 (score 90)
  ribE (SCAB_75601): Riboflavin synthase alpha chain (EC 2.5.1.9)
  pnuX (SCAB_75611): Riboflavin transporter PnuX
  ribAB (SCAB_75621): riboflavin biosynthesis protein RibA/GTP cyclohydrolase II
  ribH (SCAB_75631): 6,7-dimethyl-8-ribityllumazine synthase (EC 2.5.1.9)

Regulon: FMN regulon
Biological process: Riboflavin biosynthesis
Effector: Flavin mononucleotide
Regulator family: RF00050
Regulog: FMN - Streptomycetaceae
